Sertaconazole Drug Metabolism Action Pathway (PW145241)

Organism: Homo sapiens
Category: Drug Action

Compounds and other labels in the diagram:
Sertaconazole